AMP biosynthesis via salvage pathway in Shewanella sp. (strain MR-7)

Class: Purine metabolism

Sub-pathway: AMP from ADP
Step 1 of 1: Adenylate kinase, gene adk (Shewmr7_2321), UniProt Q0HU97, EC 2.7.4.3
  AMP + ATP = 2 ADP [RHEA:12973]
  Location: Cytoplasm
  Evidence for the pathway: by sequence model

Sub-pathway: AMP from adenine
Step 1 of 1: Adenine phosphoribosyltransferase, gene apt (Shewmr7_2327), UniProt Q0HU91, EC 2.4.2.7
  AMP + diphosphate = 5-phospho-alpha-D-ribose 1-diphosphate + adenine [RHEA:16609]
  Location: Cytoplasm
  Function: Catalyzes a salvage reaction resulting in the formation of AMP, that is energically less costly than de novo synthesis.
  Evidence for the pathway: by sequence model
